Organism: Homo sapiens

Regulation collected from pathway and interaction resources:
- [this gene product] ([this gene product]) acts on [this gene product] [CellChatDB; PMID 32694982, 35253643]
- E2F4 (Transcription factor E2F4) regulates transcription of [this gene product] [HTRIdb; PMID 17531812]

Intercellular roles and location: adhesion, cell adhesion, cell surface, cell surface ligand, extracellular, plasma membrane, plasma membrane transmembrane, receptor, transmembrane, transmembrane predicted

Target: PCDHB4
Identifier: Q9Y5E5
Protein name: Protocadherin beta-4